A drug

Properties:
  Formula: C13H19NO3. HCl
  Exact mass: 273.1132
  Mol weight: 273.75

Efficacy:
  Antidepressant, Selective noradrenaline reuptake inhibitor (NRI)

Diseases:
  Attention deficit hyperactivity disorder

Targets:
  SLC6A2 (NAT1)

Pathways of the targets:
  Synaptic vesicle cycle (hsa04721)

Metabolism:
  Enzyme: CYP2D6, UGT1A9, UGT2B15

Class:
  Neuropsychiatric agent
  DG03085  Selective norepinephrine reuptake inhibitor (NRI)
  Metabolizing enzyme substrate
  DG01644  CYP2D6 substrate
  DG02924  UGT substrate
  DG03188  UGT1A9 substrate
  DG03187  UGT2B15 substrate

The drug described above: Viloxazine hydrochloride (USAN)
KEGG drug D02572
Also called: Qelbree (TN); Vivalan (TN)

Classification:
  Anatomical Therapeutic Chemical (ATC) classification > N NERVOUS SYSTEM > N06 PSYCHOANALEPTICS > N06A ANTIDEPRESSANTS > N06AX Other antidepressants > N06AX09 Viloxazine
  USP drug classification > Central Nervous System Agents > Attention Deficit Hyperactivity Disorder Agents, Non-amphetamines > Viloxazine
  Drug groups > Neuropsychiatric agent > DG03085  Selective norepinephrine reuptake inhibitor (NRI) > DG00956  Viloxazine
  Drug groups > Metabolizing enzyme substrate > DG01644  CYP2D6 substrate > DG00956  Viloxazine
  Drug groups > Metabolizing enzyme substrate > DG02924  UGT substrate > DG03188  UGT1A9 substrate > DG00956  Viloxazine
  Drug groups > Metabolizing enzyme substrate > DG02924  UGT substrate > DG03187  UGT2B15 substrate > DG00956  Viloxazine
  Target-based classification of drugs > Transporters > Solute carrier family > SLC6 > SLC6A2 (NAT1)
  New drug approvals in the USA [br08319.html] > New molecular entities and new therapeutic biological products
  New drug approvals in the USA, Europe and Japan [br08328.html] > Approval dates by FDA, EMA and PMDA
  Drug metabolizing enzymes and transporters [br08309.html] > Drug metabolizing enzymes

Comment:
  ATC code: N06AX09
  Chemical structure group: DG00956
  Product (DG00956): D02572<US>

Cross-references:
  CAS: 35604-67-2
  PubChem: 17396743
  LigandBox: D02572
  NIKKAJI: J262.760D
